A KEGG ortholog group

Reactions catalysed:
* UDP-alpha-D-galactose + 1,2-Diacyl-sn-glycerol <=> UDP + 1,2-Diacyl-3-beta-D-galactosyl-sn-glycerol (R02691)

Pathways:
* Glycerolipid metabolism (map00561)
* Metabolic pathways (map01100)

Functional classification:
* KEGG Orthology (KO) > Brite Hierarchies > Protein families: metabolism > Glycosyltransferases
* Enzymes > 2. Transferases > 2.4  Glycosyltransferases > 2.4.1  Hexosyltransferases > 2.4.1.46  monogalactosyldiacylglycerol synthase
* Glycosyltransferases > Glycolipid biosynthesis > Glycoglycerolipid
* Glycosyltransferase reactions [br08203.html] > Galactosyltransferase reactions

The ortholog described above: 1,2-diacylglycerol 3-beta-galactosyltransferase
KEGG ortholog K03715
Symbol: MGD
EC: 2.4.1.46

Genes in model organisms:
* Arabidopsis thaliana (thale cress): MGDC, MGD1, MGD2
* Oryza sativa japonica (Japanese rice): MGD3, MGD2, MGD1

Cross-references:
* GO: 0046509
* CAZy: GT28

References:
* Awai K et al. Two types of MGDG synthase genes, found widely in both 16:3 and 18:3 plants, differentially mediate galactolipid syntheses in photosynthetic and nonphotosynthetic tissues in Arabidopsis thaliana. Proc Natl Acad Sci U S A 98:10960-5 (2001) doi:10.1073/pnas.181331498
